COMPARTMENTALIZED CANCER DRUG DISCOVERY TARGETING MITOCHONDRIAL Hsp90 CHAPERONES
COMPARTMENTALIZED CANCER DRUG DISCOVERY TARGETING MITOCHONDRIAL Hsp90 CHAPERONES. Byoung Heon Kang, et al. Oncogene. 2009 Oct 22;28(42):3681-3688. PMC2766018, F1

‘Target-centric’ cancer drug discovery (left panel) involves the selection of a target gene, and the generation of inhibitors by high throughput screening, and lead optimization. These agents may inhibit the target, and cause indirect activation of mitochondrial cell death, in vivo, but anticancer activity is often reduced by pathway redundancy and compensatory prosurvival signals. Conversely, combinatorial engineering of pathway inhibitors, for instance 17-AAG, to target a subcellular cancer network, i.e. mitochondria (right panel), generates antagonists that directly induce organelle collapse, and enhanced anticancer activity, bypassing compensatory survival mechanisms. ΔΨm, mitochondrial membrane potential, PTP, permeability transition pore; cyt c, cytochrome c, CypD, cyclophilin D.

Candidate Homo sapiens genes, from OCR of the figure and alias matching: HSP90AA1, HSP90B1, TRAP1, HSP90AB1, SLC25A3, REG1A, PTPRU, PPID, PPIF
